Complex: SCF-SLMB E3 ubiquitin ligase complex
Organism: Drosophila melanogaster
Complex Portal accession: CPX-2646
Also called: Cullin1/Roc1a/SkpA/Slimb E3 ligase; SkpA-Cul1-slmb-Roc1a E3 ligase complex; Slimb-betaTrCP-SCF complex; SCF(betaTrCP) complex

E3 ubiquitin ligase that plays a critical role in the pruning of unnecessary axons/dendrites during the development of the nervous system, including both dendrite arborization neurons (ddaC dendrites) and mushroom body γ axons. The complex is believed to act primarily through inactivation of the InR/PI3K/TOR pathway. May also play a role in modulating wnt-signalling through the destruction of beta- catenin. May also regulate the levels of FERM protein Expanded (Q07436), one of the main upstream Hippo signalling regulators, by ubiquitylation which triggers downstream degradation.

Gene Ontology: SCF ubiquitin ligase complex (GO:0019005); SCF-dependent proteasomal ubiquitin-dependent protein catabolic process (GO:0031146); ubiquitin protein ligase activity (GO:0061630)

Components:
- slmb (UniProt A0A0B4KHK1)
- SkpA (UniProt O77430)
- Cul1 (Cullin homolog 1, UniProt Q24311)
- Roc1a (RING-box protein 1A, UniProt Q9W5E1)

Comment: PSI-XML 2.5 interaction id 5075
Evidence: biological system reconstruction evidence based on inference from background scientific knowledge used in manual assertion (ECO:0005547)
References: PMID 24068890, PMID 31567070, PMID 22359584, PMID 11500045